Pathway: menaquinone biosynthesis
Organism: Mycolicibacterium vanbaalenii (strain DSM 7251 / JCM 13017 / BCRC 16820 / KCTC 9966 / NRRL B-24157 / PYR-1) (Mycobacterium vanbaalenii)

Class: Quinol/quinone metabolism

Member: 2-succinyl-5-enolpyruvyl-6-hydroxy-3-cyclohexene-1-carboxylate synthase, gene menD (Mvan_0975), UniProt A1T3R3, EC 2.2.1.9
  isochorismate + 2-oxoglutarate + H(+) = 5-enolpyruvoyl-6-hydroxy-2-succinyl-cyclohex-3-ene-1-carboxylate + CO2 [RHEA:25593]
  Cofactors: Mg(2+), Mn(2+), thiamine diphosphate
  Function: Catalyzes the thiamine diphosphate-dependent decarboxylation of 2-oxoglutarate and the subsequent addition of the resulting succinic semialdehyde-thiamine pyrophosphate anion to isochorismate to yield 2-succinyl-5-enolpyruvyl-6-hydroxy-3-cyclohexene-1-carboxylate (SEPHCHC).
  Evidence for the pathway: by sequence model

Sub-pathway: menaquinol from 1,4-dihydroxy-2-naphthoate
Step 2 of 2: Demethylmenaquinone methyltransferase, gene menG (Mvan_0983), UniProt A1T3S1, EC 2.1.1.163
  a 2-demethylmenaquinol + S-adenosyl-L-methionine = a menaquinol + S-adenosyl-L-homocysteine + H(+) [RHEA:42640]
  Evidence for the pathway: by sequence model
